Reaction: 3 Oxophenyloctanoyl CoA + NADPH = 3 Hydroxyphenyloctanoyl CoA + NADP(+)
Not balanced or not checked.
Compounds:
- 3 Oxophenyloctanoyl CoA (MNXM1091908; biggM:3opoctacoa)
- NADPH (MNXM738702; chebi:57783), C21H26N7O17P3, charge -4, SMILES NC(=O)C1=CN([C@@H]2O[C@H](COP(=O)([O-])OP(=O)([O-])OC[C@H]3O[C@@H](N4C=NC5=C4N=CN=C5N)[C@H](OP(=O)([O-])[O-])[C@@H]3O)[C@@H](O)[C@H]2O)C=CC1
- 3 Hydroxyphenyloctanoyl CoA (MNXM1092462; biggM:R_3hpoctacoa)
- NADP(+) (MNXM5; chebi:58349), C21H25N7O17P3, charge -3, SMILES NC(=O)C1=CC=C[N+]([C@@H]2O[C@H](COP(=O)([O-])OP(=O)([O-])OC[C@H]3O[C@@H](N4C=NC5=C4N=CN=C5N)[C@H](OP(=O)([O-])[O-])[C@@H]3O)[C@@H](O)[C@H]2O)=C1

The same reaction in each source database:
- BiGG: Nicotinamide adenine dinucleotide phosphate + 3 Hydroxyphenyloctanoyl CoA = H+ + Nicotinamide adenine dinucleotide phosphate - reduced + 3 Oxophenyloctanoyl CoA

Names: R Hydroxyacyl CoANADP oxidoreductase

Source identifiers: BiGG RHACOARP80
MetaNetX MNXR162580
